Curated chemical-gene interactions, Comparative Toxicogenomics Database
Organism: Homo sapiens

The compound results in increased activity of protein:
- CREBBP, NCOA3 (PMID 16467117)
- POR (PMID 35206146)

The compound results in decreased activity of protein:
- ABCG2 (PMID 22581381)

The compound results in decreased expression of mRNA:
- CYP17A1 (PMID 15625562)

The compound affects the activity of protein:
- MTOR (PMID 16033851)

The compound results in increased expression of mRNA:
- RACK1 (PMID 27239218)

The compound results in increased expression of protein:
- RACK1 (PMID 27239218)

Interactions in context:
- the compound inhibits the reaction [ABCG2 protein results in increased uptake of estrone sulfate] (PMID 22581381)
- the compound results in increased activity of [ABCG5 protein binds to ABCG8 protein] (PMID 17055487)
- AKR1C3 protein results in increased metabolism of the compound (PMID 19010312)
- [AKR1C3 protein results in increased metabolism of the compound] which results in increased chemical synthesis of Dihydrotestosterone (PMID 19010312)
- [AKR1C3 protein results in increased metabolism of the compound] which results in increased chemical synthesis of Testosterone (PMID 19010312)
- AKR1C3 protein results in increased reduction of the compound (PMID 17950253, 20036328)
- [AKR1C3 protein results in increased reduction of the compound] which results in increased chemical synthesis of Testosterone (PMID 20036328)
- Indomethacin analog inhibits the reaction [AKR1C3 protein results in increased reduction of the compound] (PMID 17950253)
- Indomethacin inhibits the reaction [AKR1C3 protein results in increased reduction of the compound] (PMID 17950253)
- N-(4-chlorobenzoyl)melatonin inhibits the reaction [AKR1C3 protein results in increased reduction of the compound] (PMID 17950253)
- AKR1D1 protein results in increased reduction of the compound (PMID 30928400)
- the compound binds to and affects the activity of AR protein (PMID 33049310)
- the compound binds to and results in increased activity of AR protein (PMID 12730620, 15336702, 17804755)
- the compound inhibits the reaction [[Dihydrotestosterone binds to and results in increased activity of AR protein] which results in increased expression of KLK3 protein] (PMID 15336702)
- NCOA2 protein promotes the reaction [the compound binds to and results in increased activity of AR protein] (PMID 15336702)
- [CYP17A1 gene SNP affects the susceptibility to perfluorooctane sulfonic acid] which affects the abundance of the compound (PMID 34536543)
- CYP17A1 protein affects the abundance of the compound (PMID 21427057)
- CYP17A1 protein affects the chemical synthesis of the compound (PMID 14522586, 15562394, 16030167)
- [CYP17A1 protein results in increased metabolism of 17-alpha-Hydroxyprogesterone] which results in increased chemical synthesis of the compound (PMID 29100959)
- Duloxetine Hydrochloride inhibits the reaction [[CYP17A1 protein results in increased metabolism of 17-alpha-Hydroxyprogesterone] which results in increased chemical synthesis of the compound] (PMID 29100959)
- TNF protein inhibits the reaction [CYP17A1 protein affects the chemical synthesis of the compound] (PMID 16030167)
- Venlafaxine Hydrochloride inhibits the reaction [[CYP17A1 protein results in increased metabolism of 17-alpha-Hydroxyprogesterone] which results in increased chemical synthesis of the compound] (PMID 29100959)
- 2,2-bis(4-hydroxyphenyl)-1,1,1-trichloroethane inhibits the reaction [CYP19A1 protein results in increased metabolism of the compound] (PMID 22120136)
- Atrazine promotes the reaction [CYP19A1 protein results in increased metabolism of the compound] (PMID 22120136)
- bisphenol A affects the reaction [CYP19A1 protein results in increased metabolism of the compound] (PMID 22120136)
- CYP19A1 protein affects the metabolism of the compound (PMID 12628686, 16030167, 16033851)
- CYP19A1 protein binds to and results in increased metabolism of the compound (PMID 11522339)
- CYP19A1 protein results in increased metabolism of the compound (PMID 22120136, 26162595)
- [Fluconazole results in decreased activity of CYP19A1 protein] which results in decreased metabolism of the compound (PMID 31330226)
- [Ketoconazole results in increased activity of CYP19A1 protein] which results in increased metabolism of the compound (PMID 31330226)
- Methoxychlor affects the reaction [CYP19A1 protein results in increased metabolism of the compound] (PMID 22120136)
- Methyltestosterone inhibits the reaction [CYP19A1 protein affects the metabolism of the compound] (PMID 12628686)
- Nandrolone inhibits the reaction [CYP19A1 protein affects the metabolism of the compound] (PMID 12628686)
- Testosterone inhibits the reaction [CYP19A1 protein affects the metabolism of the compound] (PMID 12628686)
- TNF protein promotes the reaction [CYP19A1 protein affects the metabolism of the compound] (PMID 16030167)
- trestolone inhibits the reaction [CYP19A1 protein affects the metabolism of the compound] (PMID 12628686)
- tributyltin inhibits the reaction [CYP19A1 protein binds to and results in increased metabolism of the compound] (PMID 11522339)
- the compound promotes the reaction [CYP3A4 protein results in increased oxidation of 7-benzyloxy-4-trifluoromethylcoumarin] (PMID 19299527)
- DHRS11 protein results in increased reduction of the compound (PMID 30926317)
- DHRS3 protein results in increased metabolism of the compound (PMID 25451588)
- DHRS7 protein results in increased reduction of the compound (PMID 24246760)
- the compound binds to and results in increased activity of ESR1 protein (PMID 33049310)
- the compound binds to and results in increased activity of ESR2 protein (PMID 33049310)
- GSTA1 protein results in increased chemical synthesis of the compound (PMID 23650189)
- GSTA2 protein polymorphism results in decreased metabolism of the compound (PMID 15077012)
- [GSTA3 protein affects the metabolism of 5-androstene-3,17-dione] which affects the chemical synthesis of the compound (PMID 18426392)
- GSTA3 protein results in increased chemical synthesis of the compound (PMID 23650189)
- HSD17B2 protein results in increased chemical synthesis of the compound (PMID 16054388)
- HSD17B3 protein results in increased metabolism of the compound (PMID 17071532)
- HSD3B1 protein results in increased chemical synthesis of the compound (PMID 16054388)
- LHB protein results in increased abundance of the compound (PMID 23433069)
- Everolimus inhibits the reaction [the compound affects the activity of MTOR protein] (PMID 16033851)
- [Letrozole co-treated with Everolimus] inhibits the reaction [the compound affects the activity of MTOR protein] (PMID 16033851)
- Letrozole inhibits the reaction [the compound affects the activity of MTOR protein] (PMID 16033851)
- the compound binds to and results in increased activity of NR1I2 protein (PMID 33049310)
- the compound binds to and results in decreased activity of PPARG protein (PMID 33049310)
- the compound binds to and results in increased activity of THRB protein (PMID 33049310)

Effects on cell and tissue processes:
- [[Goserelin co-treated with Dutasteride co-treated with bicalutamide] affects androgen metabolic process] which results in increased abundance of the compound, in Prostate (PMID 24323034)
- [[Goserelin co-treated with Dutasteride co-treated with bicalutamide co-treated with Ketoconazole] affects androgen metabolic process] which results in increased abundance of the compound, in Prostate (PMID 24323034)
- [Fluconazole affects C21-steroid hormone metabolic process] which results in decreased abundance of the compound, in Adrenal Cortex, Cell Line (PMID 23038793)
- [Fluconazole affects C21-steroid hormone metabolic process] which results in decreased abundance of the compound, in Adrenal Cortex, Cell Line, Tumor (PMID 23038793)
- [Ketoconazole affects C21-steroid hormone metabolic process] which results in decreased abundance of the compound, in Adrenal Cortex, Cell Line, Tumor (PMID 23038793)
- [Ketoconazole affects C21-steroid hormone metabolic process] which results in decreased abundance of the compound, in Adrenal Cortex, Cell Line (PMID 23038793)
- the compound inhibits the reaction [Estradiol results in increased cell population proliferation], in MCF-7 Cells (PMID 24213142)
- the compound results in increased cell population proliferation, in Breast, Cell Line, Tumor (PMID 16467117)
- the compound affects estradiol secretion, in Granulosa Cells, Cell Line, Transformed (PMID 34311058)
- [the compound affects estradiol secretion] which results in increased secretion of Estradiol, in Granulosa Cells, Cell Line, Transformed (PMID 34311058)
- STF-31 inhibits the reaction [[the compound affects estradiol secretion] which results in increased secretion of Estradiol], in Granulosa Cells, Cell Line, Transformed (PMID 34311058)
- [[Clotrimazole results in decreased activity of CYP17A1 protein] which results in increased negative regulation of lyase activity] which results in increased chemical synthesis of the compound, in Adrenal Cortex, Cell Line, Tumor (PMID 31330226)
- [[Fluconazole affects the activity of CYP17A1 protein] which results in increased negative regulation of lyase activity] which results in decreased chemical synthesis of the compound, in Adrenal Cortex, Cell Line, Tumor (PMID 31330226)
- [[Ketoconazole results in decreased activity of CYP17A1 protein] which results in increased negative regulation of lyase activity] which results in decreased chemical synthesis of the compound, in Adrenal Cortex, Cell Line, Tumor (PMID 31330226)
- [[Miconazole results in decreased activity of CYP17A1 protein] which results in increased negative regulation of lyase activity] which results in decreased chemical synthesis of the compound, in Adrenal Cortex, Cell Line, Tumor (PMID 31330226)
- [Clotrimazole results in increased negative regulation of steroid hormone biosynthetic process] which results in decreased abundance of the compound, in Adrenal Cortex, Cell Line, Tumor (PMID 31330226)
- [Duloxetine Hydrochloride results in increased negative regulation of steroid hormone biosynthetic process] which results in decreased abundance of the compound, in Adrenal Cortex, Cell Line, Tumor (PMID 29100959)
- [Tramadol results in increased negative regulation of steroid hormone biosynthetic process] which results in decreased abundance of the compound, in Adrenal Cortex, Cell Line, Tumor (PMID 29100959)
- [Venlafaxine Hydrochloride results in increased negative regulation of steroid hormone biosynthetic process] which results in decreased abundance of the compound, in Adrenal Cortex, Cell Line, Tumor (PMID 29100959)
- [Fluconazole affects regulation of steroid hormone biosynthetic process] which results in decreased abundance of the compound, in Adrenal Cortex, Cell Line, Tumor (PMID 31330226)
- [Ketoconazole affects regulation of steroid hormone biosynthetic process] which results in decreased abundance of the compound, in Adrenal Cortex, Cell Line, Tumor (PMID 31330226)
- [Miconazole affects regulation of steroid hormone biosynthetic process] which results in decreased abundance of the compound, in Adrenal Cortex, Cell Line, Tumor (PMID 31330226)
- [Atorvastatin results in decreased steroid biosynthetic process] which results in decreased abundance of the compound, in Adrenal Cortex, Cell Line, Tumor (PMID 29574565)
- [Cetirizine affects steroid biosynthetic process] which results in decreased chemical synthesis of the compound, in Adrenal Cortex, Cell Line, Tumor (PMID 29409762)
- [Colforsin results in increased steroid biosynthetic process] which results in increased secretion of the compound, in Adrenal Cortex, Cell Line, Tumor (PMID 28235592)
- [Promethazine affects steroid biosynthetic process] which results in decreased chemical synthesis of the compound, in Adrenal Cortex, Cell Line, Tumor (PMID 29409762)
- [[CYP17A1 gene SNP affects the susceptibility to perfluorooctane sulfonic acid] which affects steroid hormone biosynthetic process] which affects the abundance of the compound, in Fetal Blood (PMID 34536543)
- [Dimethoate affects steroid metabolic process] which results in decreased abundance of the compound, in Adrenal Cortex, Cell Line, Tumor (PMID 38176580)
- [Linuron affects steroid metabolic process] which results in decreased abundance of the compound, in Adrenal Cortex, Cell Line, Tumor (PMID 38176580)

Compound: Androstenedione (MeSH D000735)
